Apigenin
Gallus gallus, Comparative Toxicogenomics Database, MeSH D047310

Interactions in context:
- Apigenin inhibits the reaction [[6-fluorotestosterone co-treated with Norgestrel] binds to and results in increased activity of AR protein] (PMID 33049310)
- Apigenin binds to and results in increased activity of ESR1 protein (PMID 33049310)

Effects on cell and tissue processes:
- Apigenin results in decreased angiogenesis, in Embryo, Nonmammalian, Chorioallantoic Membrane (PMID 35513012)
